An enzyme

This enzyme is Transferred to 1.6.99.3.
EC 1.6.2.1
Class: Oxidoreductases > Acting on NADH or NADPH > With a heme protein as acceptor

[Comment]
- Transferred entry: NADH2 cytochrome c reductase. Now EC 1.6.99.3, NADH dehydrogenase

[History]
- EC 1.6.2.1 created 1961, deleted 1965
